A lipid-related gene of Macaca mulatta (LIPID MAPS Proteome Database).

EC Number: 1.6.2.2
Catalytic Activity: NADH + 2 ferricytochrome b5 = NAD(+) + H(+) + 2 ferrocytochrome b5.
Cofactor: Note=FAD. {ECO:0000256 RuleBase:RU361226, ECO:0000256 SAAS:SAAS00116536};
Similarity: Belongs to the flavoprotein pyridine nucleotide cytochrome reductase family.
Similarity: Contains 1 FAD-binding FR-type domain.
Similarity: Contains FAD-binding FR-type domain.
KEGG pathways: Amino sugar and nucleotide sugar metabolism
GO function: FAD binding (IEA); oxidoreductase activity (IEA)
GO component: endoplasmic reticulum (IEA); extracellular vesicular exosome (IEA); lipid particle (IEA); mitochondrial inner membrane (IEA)
Domains: Ferredoxin reductase-type FAD-binding domain; Flavoprotein pyridine nucleotide cytochrome reductase; NADH:cytochrome b5 reductase (CBR); Oxidoreductase FAD/NAD(P)-binding; Oxidoreductase, FAD-binding domain; Riboflavin synthase-like beta-barrel

Name of this entry: CYB5R3, cytochrome b5 reductase 3 (Macaca mulatta).